Glyoxylate Cycle (SMP0002336, PW002419)

Organism: Saccharomyces cerevisiae
Category: Metabolite Pathway / Metabolic

Description:
The glyoxylate cycle begins with glyoxylic acid reacting with acetyl-coa through a malate synthase resulting in the release of a L-malic acid. The L-malic acid reacts with an NAD dependent malate dehydrogenase resulting in the release of a oxalacetic acid. This compound in turn reacts with an acetyl-coa through a citrate synthase resulting in the release of citric acid reacts with aconitate hydratase resulting in the release of water molecule and a cis-aconitate. This compound in turn react with a water molecule to produce D-threo-isocitric acid. The resulting compoun then reacts with an isocitrate lyase resulting in the release of a succinic acid and a glyoxylic acid.

Reactions and transport:
1. Glyoxylic acid + Water + Acetyl-CoA => Coenzyme A + L-Malic acid + Hydrogen Ion; catalysed by Malate synthase (MLS1, DAL7); EC 2.3.3.9
2. L-Malic acid + NAD => NADH + Hydrogen Ion + Oxalacetic acid; catalysed by Malate dehydrogenase, cytoplasmic (MDH2); EC 1.1.1.37
3. Water + Oxalacetic acid + Acetyl-CoA => Coenzyme A + Citric acid + Hydrogen Ion; catalysed by citrate synthase (CIT2); EC 2.3.3.16
4. Citric acid => Water + cis-Aconitic acid; catalysed by aconitate hydratase (ACO1); EC 4.2.1.3
5. cis-Aconitic acid + Water => D-threo-Isocitric acid; catalysed by aconitate hydratase (ACO1)
6. D-threo-Isocitric acid => Succinic acid + Glyoxylic acid; catalysed by Isocitrate lyase (ICL1); EC 4.1.3.1,4.1.3.30

Proteins:
malate synthase 2 (DAL7, P21826); Malate synthase 1, glyoxysomal (MLS1, P30952); aconitate hydratase (ACO1, P19414); citrate synthase (CIT2, P08679); Isocitrate lyase (ICL1, P28240); Malate dehydrogenase, cytoplasmic (MDH2, P22133)

Metabolites:
Acetyl-CoA; Citric acid; Coenzyme A; D-threo-Isocitric acid; Glyoxylic acid; Hydrogen Ion; L-Malic acid; NAD; NADH; Oxalacetic acid; Succinic acid; Water; cis-Aconitic acid

References:
PMID 5345986, PMID 15975908, PMID 1454530, PMID 18780730, PMID 9090055, PMID 2552287, PMID 8462696, PMID 9169870, PMID 1986231, PMID 8896265, PMID 9169874, PMID 3540614, PMID 1986232, PMID 1580102, PMID 1972545, PMID 9169871, PMID 24374639, PMID 1551398, PMID 8319292, PMID 9370278